Glycerophospholipid Metabolism in Escherichia coli BW2952 (part 1 of 2)
Subsystem of iBWG_1329, a genome-scale metabolic model of Escherichia coli BW2952. It holds 246 reactions and 24 genes.

1. Acyl-(acyl carrier protein):phosphate acyltransferase (C14:1)
   H+ + Phosphate + Cis-tetradec-7-enoyl-[acyl-carrier protein] (n-C14:1) → Acyl carrier protein + Tetradecanoyl-phosphate (n-C14:1)  (cytosol)
   Genes: BWG_RS05235 and BWG_RS05215

2. Acyl-phosphate:glycerol-3-phosphate acyltransferase (C14:1)
   Glycerol 3-phosphate + Tetradecanoyl-phosphate (n-C14:1) → 1-tetradec-7-enoyl-sn-glycerol 3-phosphate + H+ + Phosphate  (cytosol)
   Genes: BWG_RS15345

3. 1-tetradec-7-enoyl-sn-glycerol 3-phosphate O-acyltransferase (n-C14:1), EC 2.3.1.51
   1-tetradec-7-enoyl-sn-glycerol 3-phosphate + Cis-tetradec-7-enoyl-[acyl-carrier protein] (n-C14:1) → Acyl carrier protein + 1,2-ditetradec-7-enoyl-sn-glycerol 3-phosphate  (cytosol)
   Genes: BWG_RS15120

4. CDP-diacylglycerol synthetase (n-C14:1), EC 2.7.7.41
   CTP + H+ + 1,2-ditetradec-7-enoyl-sn-glycerol 3-phosphate → CDP-1,2-ditetradec-7-enoylglycerol + Diphosphate  (cytosol)
   Genes: cdsA [BWG_RS00885]

5. CDP-Diacylglycerol pyrophostatase (n-C14:1), EC 3.6.1.26
   CDP-1,2-ditetradec-7-enoylglycerol + H2O → CMP + 2 H+ + 1,2-ditetradec-7-enoyl-sn-glycerol 3-phosphate  (cytosol)
   Genes: BWG_RS19820

6. Phosphatidate phosphatase (n-C14:1)
   H2O + 1,2-ditetradec-7-enoyl-sn-glycerol 3-phosphate → 1,2-Diacyl-sn-glycerol (ditetradec-7-enoyl, n-C14:1) + Phosphate  (cytosol)
   Genes: BWG_RS06135

7. Diacylglycerol kinase (n-C14:1)
   1,2-Diacyl-sn-glycerol (ditetradec-7-enoyl, n-C14:1) + ATP → ADP + H+ + 1,2-ditetradec-7-enoyl-sn-glycerol 3-phosphate  (cytosol)
   Genes: BWG_RS20820

8. Phosphatidylglycerol synthase (n-C14:1)
   CDP-1,2-ditetradec-7-enoylglycerol + Glycerol 3-phosphate → CMP + H+ + Phosphatidylglycerophosphate (ditetradec-7-enoyl, n-C14:1)  (cytosol)
   Genes: BWG_RS09470

9. Phosphatidylglycerol phosphate phosphatase (n-C14:1)
   H2O + Phosphatidylglycerophosphate (ditetradec-7-enoyl, n-C14:1) → Phosphatidylglycerol (ditetradec-7-enoyl, n-C14:1) + Phosphate  (cytosol)
   Genes: BWG_RS06135 or BWG_RS01695

10. Lysophospholipase L2 (acyltransferase, 2-acyl-glycerophosphoethanolamine, n-C14:1)
   2-Acyl-sn-glycero-3-phosphoethanolamine (n-C14:1) + Phosphatidylglycerol (ditetradec-7-enoyl, n-C14:1) → Acyl phosphatidylglycerol (n-C14:1) + Sn-Glycero-3-phosphoethanolamine  (cytosol)
   Genes: BWG_RS19340

11. Glycerophosphodiester phosphodiesterase (Glycerophosphoethanolamine), EC 3.1.4.46, 3.1.4.2
   Sn-Glycero-3-phosphoethanolamine + H2O → Ethanolamine + Glycerol 3-phosphate + H+  (cytosol)
   Genes: BWG_RS17315

12. Acyl-phosphate:glycerol-3-phosphate acyltransferase (C12:0)
   Dodecanoly-phosphate (n-C12:0) + Glycerol 3-phosphate → 1-dodecanoyl-sn-glycerol 3-phosphate + H+ + Phosphate  (cytosol)
   Genes: BWG_RS15345

13. 1-tetradecanoyl-sn-glycerol 3-phosphate O-acyltransferase (n-C12:0), EC 2.3.1.51
   1-dodecanoyl-sn-glycerol 3-phosphate + Dodecanoyl-ACP (n-C12:0ACP) → Acyl carrier protein + 1,2-didodecanoyl-sn-glycerol 3-phosphate  (cytosol)
   Genes: BWG_RS15120

14. CDP-diacylglycerol synthetase (n-C12:0), EC 2.7.7.41
   CTP + H+ + 1,2-didodecanoyl-sn-glycerol 3-phosphate → CDP-1,2-didodecanoylglycerol + Diphosphate  (cytosol)
   Genes: cdsA [BWG_RS00885]

15. CDP-Diacylglycerol pyrophostatase (n-C12:0), EC 3.6.1.26
   CDP-1,2-didodecanoylglycerol + H2O → CMP + 2 H+ + 1,2-didodecanoyl-sn-glycerol 3-phosphate  (cytosol)
   Genes: BWG_RS19820

16. Phosphatidate phosphatase (n-C12:0)
   H2O + 1,2-didodecanoyl-sn-glycerol 3-phosphate → 1,2-Diacyl-sn-glycerol (didodecanoyl, n-C12:0) + Phosphate  (cytosol)
   Genes: BWG_RS06135

17. Diacylglycerol kinase (n-C12:0)
   1,2-Diacyl-sn-glycerol (didodecanoyl, n-C12:0) + ATP → ADP + H+ + 1,2-didodecanoyl-sn-glycerol 3-phosphate  (cytosol)
   Genes: BWG_RS20820

18. Phosphatidylglycerol synthase (n-C12:0), EC 2.7.8.5
   CDP-1,2-didodecanoylglycerol + Glycerol 3-phosphate → CMP + H+ + Phosphatidylglycerophosphate (didodecanoyl, n-C12:0)  (cytosol)
   Genes: BWG_RS09470

19. Phosphatidylglycerol phosphate phosphatase (n-C14:0), EC 3.1.3.27
   H2O + Phosphatidylglycerophosphate (didodecanoyl, n-C12:0) → Phosphatidylglycerol (didodecanoyl, n-C12:0) + Phosphate  (cytosol)
   Genes: BWG_RS06135 or BWG_RS01695

20. Lysophospholipase L2 (acyltransferase, 2-acyl-glycerophosphoethanolamine, n-C12:0)
   2-Acyl-sn-glycero-3-phosphoethanolamine (n-C12:0) + Phosphatidylglycerol (didodecanoyl, n-C12:0) → Acyl phosphatidylglycerol (n-C12:0) + Sn-Glycero-3-phosphoethanolamine  (cytosol)
   Genes: BWG_RS19340

21. Lysophospholipase L2 (acyltransferase, 2-acyl-glycerophosphoglycerol, n-C12:0)
   2-Acyl-sn-glycero-3-phosphoglycerol (n-C12:0) + Phosphatidylglycerol (didodecanoyl, n-C12:0) → Acyl phosphatidylglycerol (n-C12:0) + Glycerophosphoglycerol  (cytosol)
   Genes: BWG_RS19340

22. Glycerophosphodiester phosphodiesterase (Glycerophosphoglycerol), EC 3.1.4.46
   Glycerophosphoglycerol + H2O → Glycerol 3-phosphate + Glycerol + H+  (cytosol)
   Genes: BWG_RS17315

23. Acyl-phosphate:glycerol-3-phosphate acyltransferase (C14:0)
   Glycerol 3-phosphate + Tetradecanoyl-phosphate (n-C14:0) → 1-tetradecanoyl-sn-glycerol 3-phosphate + H+ + Phosphate  (cytosol)
   Genes: BWG_RS15345

24. 1-tetradecanoyl-sn-glycerol 3-phosphate O-acyltransferase (n-C14:0), EC 2.3.1.51
   1-tetradecanoyl-sn-glycerol 3-phosphate + Myristoyl-ACP (n-C14:0ACP) → Acyl carrier protein + 1,2-ditetradecanoyl-sn-glycerol 3-phosphate  (cytosol)
   Genes: BWG_RS15120

25. CDP-diacylglycerol synthetase (n-C14:0), EC 2.7.7.41
   CTP + H+ + 1,2-ditetradecanoyl-sn-glycerol 3-phosphate → CDP-1,2-ditetradecanoylglycerol + Diphosphate  (cytosol)
   Genes: cdsA [BWG_RS00885]

26. CDP-Diacylglycerol pyrophostatase (n-C14:0), EC 3.6.1.26
   CDP-1,2-ditetradecanoylglycerol + H2O → CMP + 2 H+ + 1,2-ditetradecanoyl-sn-glycerol 3-phosphate  (cytosol)
   Genes: BWG_RS19820

27. Phosphatidate phosphatase (n-C14:0)
   H2O + 1,2-ditetradecanoyl-sn-glycerol 3-phosphate → 1,2-Diacyl-sn-glycerol (ditetradecanoyl, n-C14:0) + Phosphate  (cytosol)
   Genes: BWG_RS06135

28. Diacylglycerol kinase (n-C14:0)
   1,2-Diacyl-sn-glycerol (ditetradecanoyl, n-C14:0) + ATP → ADP + H+ + 1,2-ditetradecanoyl-sn-glycerol 3-phosphate  (cytosol)
   Genes: BWG_RS20820

29. Phosphatidylglycerol synthase (n-C14:0)
   CDP-1,2-ditetradecanoylglycerol + Glycerol 3-phosphate → CMP + H+ + Phosphatidylglycerophosphate (ditetradecanoyl, n-C14:0)  (cytosol)
   Genes: BWG_RS09470

30. Phosphatidylglycerol phosphate phosphatase (n-C14:0)
   H2O + Phosphatidylglycerophosphate (ditetradecanoyl, n-C14:0) → Phosphatidylglycerol (ditetradecanoyl, n-C14:0) + Phosphate  (cytosol)
   Genes: BWG_RS06135 or BWG_RS01695

31. Lysophospholipase L2 (acyltransferase, 2-acyl-glycerophosphoethanolamine, n-C14:0)
   2-Acyl-sn-glycero-3-phosphoethanolamine (n-C14:0) + Phosphatidylglycerol (ditetradecanoyl, n-C14:0) → Acyl phosphatidylglycerol (n-C14:0) + Sn-Glycero-3-phosphoethanolamine  (cytosol)
   Genes: BWG_RS19340

32. Lysophospholipase L2 (acyltransferase, 2-acyl-glycerophosphoglycerol, n-C14:0)
   2-Acyl-sn-glycero-3-phosphoglycerol (n-C14:0) + Phosphatidylglycerol (ditetradecanoyl, n-C14:0) → Acyl phosphatidylglycerol (n-C14:0) + Glycerophosphoglycerol  (cytosol)
   Genes: BWG_RS19340

33. Phosphatidylserine syntase (n-C14:0)
   CDP-1,2-ditetradecanoylglycerol + L-Serine → CMP + H+ + Phosphatidylserine (ditetradecanoyl, n-C14:0)  (cytosol)
   Genes: pssA [BWG_RS12940]

34. Phosphatidylserine decarboxylase (n-C14:0)
   H+ + Phosphatidylserine (ditetradecanoyl, n-C14:0) → CO2 + Phosphatidylethanolamine (ditetradecanoyl, n-C14:0)  (cytosol)
   Genes: BWG_RS21450

35. Acyl-phosphate:glycerol-3-phosphate acyltransferase (C16:0)
   Glycerol 3-phosphate + Hexadecanoyl-phosphate (n-C16:0) → 1-hexadecanoyl-sn-glycerol 3-phosphate + H+ + Phosphate  (cytosol)
   Genes: BWG_RS15345

36. 1-hexadecanoyl-sn-glycerol 3-phosphate O-acyltransferase (n-C16:0), EC 2.3.1.51
   1-hexadecanoyl-sn-glycerol 3-phosphate + Palmitoyl-ACP (n-C16:0ACP) → Acyl carrier protein + 1,2-dihexadecanoyl-sn-glycerol 3-phosphate  (cytosol)
   Genes: BWG_RS15120

37. CDP-diacylglycerol synthetase (n-C16:0), EC 2.7.7.41
   CTP + H+ + 1,2-dihexadecanoyl-sn-glycerol 3-phosphate → CDP-1,2-dihexadecanoylglycerol + Diphosphate  (cytosol)
   Genes: cdsA [BWG_RS00885]

38. CDP-Diacylglycerol pyrophostatase (n-C16:0), EC 3.6.1.26
   CDP-1,2-dihexadecanoylglycerol + H2O → CMP + 2 H+ + 1,2-dihexadecanoyl-sn-glycerol 3-phosphate  (cytosol)
   Genes: BWG_RS19820

39. Phosphatidate phosphatase (n-C16:0), EC 3.1.3.4
   H2O + 1,2-dihexadecanoyl-sn-glycerol 3-phosphate → 1,2-Diacyl-sn-glycerol (dihexadecanoyl, n-C16:0) + Phosphate  (cytosol)
   Genes: BWG_RS06135

40. Diacylglycerol kinase (n-C16:0), EC 2.7.1.107
   1,2-Diacyl-sn-glycerol (dihexadecanoyl, n-C16:0) + ATP → ADP + H+ + 1,2-dihexadecanoyl-sn-glycerol 3-phosphate  (cytosol)
   Genes: BWG_RS20820

41. Phosphatidylglycerol synthase (n-C16:0), EC 2.7.8.5
   CDP-1,2-dihexadecanoylglycerol + Glycerol 3-phosphate → CMP + H+ + Phosphatidylglycerophosphate (dihexadecanoyl, n-C16:0)  (cytosol)
   Genes: BWG_RS09470

42. Phosphatidylglycerol phosphate phosphatase (n-C16:0), EC 3.1.3.27
   H2O + Phosphatidylglycerophosphate (dihexadecanoyl, n-C16:0) → Phosphatidylglycerol (dihexadecanoyl, n-C16:0) + Phosphate  (cytosol)
   Genes: BWG_RS01695 or BWG_RS06135

43. Lysophospholipase L2 (acyltransferase, 2-acyl-glycerophosphoethanolamine, n-C16:0)
   2-Acyl-sn-glycero-3-phosphoethanolamine (n-C16:0) + Phosphatidylglycerol (dihexadecanoyl, n-C16:0) → Acyl phosphatidylglycerol (n-C16:0) + Sn-Glycero-3-phosphoethanolamine  (cytosol)
   Genes: BWG_RS19340

44. Lysophospholipase L2 (acyltransferase, 2-acyl-glycerophosphoglycerol, n-C16:0)
   2-Acyl-sn-glycero-3-phosphoglycerol (n-C16:0) + Phosphatidylglycerol (dihexadecanoyl, n-C16:0) → Acyl phosphatidylglycerol (n-C16:0) + Glycerophosphoglycerol  (cytosol)
   Genes: BWG_RS19340

45. Phosphatidylserine syntase (n-C16:0), EC 2.7.8.8
   CDP-1,2-dihexadecanoylglycerol + L-Serine → CMP + H+ + Phosphatidylserine (dihexadecanoyl, n-C16:0)  (cytosol)
   Genes: pssA [BWG_RS12940]

46. Phosphatidylserine decarboxylase (n-C16:0), EC 4.1.1.65
   H+ + Phosphatidylserine (dihexadecanoyl, n-C16:0) → CO2 + Phosphatidylethanolamine (dihexadecanoyl, n-C16:0)  (cytosol)
   Genes: BWG_RS21450

47. Acyl-phosphate:glycerol-3-phosphate acyltransferase (C16:1)
   Glycerol 3-phosphate + Hexadecanoyl-phosphate (n-C16:1) → 1-hexadec-9-enoyl-sn-glycerol 3-phosphate + H+ + Phosphate  (cytosol)
   Genes: BWG_RS15345

48. 1-hexadec-7-enoyl-sn-glycerol 3-phosphate O-acyltransferase (n-C16:1), EC 2.3.1.51
   1-hexadec-9-enoyl-sn-glycerol 3-phosphate + Cis-hexadec-9-enoyl-[acyl-carrier protein] (n-C16:1) → Acyl carrier protein + 1,2-dihexadec-9-enoyl-sn-glycerol 3-phosphate  (cytosol)
   Genes: BWG_RS15120

49. CDP-diacylglycerol synthetase (n-C16:1), EC 2.7.7.41
   CTP + H+ + 1,2-dihexadec-9-enoyl-sn-glycerol 3-phosphate → CDP-1,2-dihexadec-9-enoylglycerol + Diphosphate  (cytosol)
   Genes: cdsA [BWG_RS00885]

50. CDP-Diacylglycerol pyrophostatase (n-C16:1), EC 3.6.1.26
   CDP-1,2-dihexadec-9-enoylglycerol + H2O → CMP + 2 H+ + 1,2-dihexadec-9-enoyl-sn-glycerol 3-phosphate  (cytosol)
   Genes: BWG_RS19820

51. Phosphatidate phosphatase (n-C16:1)
   H2O + 1,2-dihexadec-9-enoyl-sn-glycerol 3-phosphate → 1,2-Diacyl-sn-glycerol (dihexadec-9-enoyl, n-C16:1) + Phosphate  (cytosol)
   Genes: BWG_RS06135

52. Diacylglycerol kinase (n-C16:1)
   1,2-Diacyl-sn-glycerol (dihexadec-9-enoyl, n-C16:1) + ATP → ADP + H+ + 1,2-dihexadec-9-enoyl-sn-glycerol 3-phosphate  (cytosol)
   Genes: BWG_RS20820

53. Phosphatidylglycerol synthase (n-C16:1), EC 2.7.8.5
   CDP-1,2-dihexadec-9-enoylglycerol + Glycerol 3-phosphate → CMP + H+ + Phosphatidylglycerophosphate (dihexadec-9-enoyl, n-C16:1)  (cytosol)
   Genes: BWG_RS09470

54. Phosphatidylglycerol phosphate phosphatase (n-C16:1), EC 3.1.3.27
   H2O + Phosphatidylglycerophosphate (dihexadec-9-enoyl, n-C16:1) → Phosphatidylglycerol (dihexadec-9-enoyl, n-C16:1) + Phosphate  (cytosol)
   Genes: BWG_RS06135 or BWG_RS01695

55. Cyclopropane fatty acid synthase (Phosphatidylglycerol, n-C16:0), EC 2.1.1.79
   2 S-Adenosyl-L-methionine + Phosphatidylglycerol (dihexadec-9-enoyl, n-C16:1) → 2 S-Adenosyl-L-homocysteine + Cyclopropane phosphatidylglycerol (dihexadec-9,10-cyclo-anoyl, n-C16:0 cyclo) + 2 H+  (cytosol)
   Genes: BWG_RS08155

56. Lysophospholipase L2 (acyltransferase, 2-acyl-glycerophosphoethanolamine, n-C16:1)
   2-Acyl-sn-glycero-3-phosphoethanolamine (n-C16:1) + Phosphatidylglycerol (dihexadec-9-enoyl, n-C16:1) → Acyl phosphatidylglycerol (n-C16:1) + Sn-Glycero-3-phosphoethanolamine  (cytosol)
   Genes: BWG_RS19340

57. Lysophospholipase L2 (acyltransferase, 2-acyl-glycerophosphoglycerol, n-C16:1)
   2-Acyl-sn-glycero-3-phosphoglycerol (n-C16:1) + Phosphatidylglycerol (dihexadec-9-enoyl, n-C16:1) → Acyl phosphatidylglycerol (n-C16:1) + Glycerophosphoglycerol  (cytosol)
   Genes: BWG_RS19340

58. Phosphatidylserine syntase (n-C16:1), EC 2.7.8.8
   CDP-1,2-dihexadec-9-enoylglycerol + L-Serine → CMP + H+ + Phosphatidylserine (dihexadec-9-enoyl, n-C16:1)  (cytosol)
   Genes: pssA [BWG_RS12940]

59. Phosphatidylserine decarboxylase (n-C16:1), EC 4.1.1.65
   H+ + Phosphatidylserine (dihexadec-9-enoyl, n-C16:1) → CO2 + Phosphatidylethanolamine (dihexadec-9enoyl, n-C16:1)  (cytosol)
   Genes: BWG_RS21450

60. Cyclopropane fatty acid synthase (Phosphatidylethanolamine, n-C16:0), EC 2.1.1.79
   2 S-Adenosyl-L-methionine + Phosphatidylethanolamine (dihexadec-9enoyl, n-C16:1) → 2 S-Adenosyl-L-homocysteine + Cyclopropane phosphatidylethanolamine (dihexadec-9,10-cyclo-anoyl, n-C16:0 cyclo) + 2 H+  (cytosol)
   Genes: BWG_RS08155

61. Acyl-phosphate:glycerol-3-phosphate acyltransferase (C18:0)
   Glycerol 3-phosphate + Octadecanoyl-phosphate (n-C18:0) → 1-octadecanoyl-sn-glycerol 3-phosphate + H+ + Phosphate  (cytosol)
   Genes: BWG_RS15345

62. 1-octadecanoyl-sn-glycerol 3-phosphate O-acyltransferase (n-C18:0), EC 2.3.1.51
   1-octadecanoyl-sn-glycerol 3-phosphate + Octadecanoyl-ACP (n-C18:0ACP) → Acyl carrier protein + 1,2-dioctadecanoyl-sn-glycerol 3-phosphate  (cytosol)
   Genes: BWG_RS15120

63. CDP-diacylglycerol synthetase (n-C18:0), EC 2.7.7.41
   CTP + H+ + 1,2-dioctadecanoyl-sn-glycerol 3-phosphate → CDP-1,2-dioctadecanoylglycerol + Diphosphate  (cytosol)
   Genes: cdsA [BWG_RS00885]

64. CDP-Diacylglycerol pyrophostatase (n-C18:0), EC 3.6.1.26
   CDP-1,2-dioctadecanoylglycerol + H2O → CMP + 2 H+ + 1,2-dioctadecanoyl-sn-glycerol 3-phosphate  (cytosol)
   Genes: BWG_RS19820

65. Phosphatidate phosphatase (n-C18:0)
   H2O + 1,2-dioctadecanoyl-sn-glycerol 3-phosphate → 1,2-Diacyl-sn-glycerol (dioctadecanoyl, n-C18:0) + Phosphate  (cytosol)
   Genes: BWG_RS06135

66. Diacylglycerol kinase (n-C18:0)
   1,2-Diacyl-sn-glycerol (dioctadecanoyl, n-C18:0) + ATP → ADP + H+ + 1,2-dioctadecanoyl-sn-glycerol 3-phosphate  (cytosol)
   Genes: BWG_RS20820

67. Phosphatidylglycerol synthase (n-C18:0), EC 2.7.8.5
   CDP-1,2-dioctadecanoylglycerol + Glycerol 3-phosphate → CMP + H+ + Phosphatidylglycerophosphate (dioctadecanoyl, n-C18:0)  (cytosol)
   Genes: BWG_RS09470

68. Phosphatidylglycerol phosphate phosphatase (n-C18:0), EC 3.1.3.27
   H2O + Phosphatidylglycerophosphate (dioctadecanoyl, n-C18:0) → Phosphatidylglycerol (dioctadecanoyl, n-C18:0) + Phosphate  (cytosol)
   Genes: BWG_RS01695 or BWG_RS06135

69. Lysophospholipase L2 (acyltransferase, 2-acyl-glycerophosphoethanolamine, n-C18:0)
   2-Acyl-sn-glycero-3-phosphoethanolamine (n-C18:0) + Phosphatidylglycerol (dioctadecanoyl, n-C18:0) → Acyl phosphatidylglycerol (n-C18:0) + Sn-Glycero-3-phosphoethanolamine  (cytosol)
   Genes: BWG_RS19340

70. Lysophospholipase L2 (acyltransferase, 2-acyl-glycerophosphoglycerol, n-C18:0)
   2-Acyl-sn-glycero-3-phosphoglycerol (n-C18:0) + Phosphatidylglycerol (dioctadecanoyl, n-C18:0) → Acyl phosphatidylglycerol (n-C18:0) + Glycerophosphoglycerol  (cytosol)
   Genes: BWG_RS19340

71. Phosphatidylserine syntase (n-C18:0), EC 2.7.8.8
   CDP-1,2-dioctadecanoylglycerol + L-Serine → CMP + H+ + Phosphatidylserine (dioctadecanoyl, n-C18:0)  (cytosol)
   Genes: pssA [BWG_RS12940]

72. Phosphatidylserine decarboxylase (n-C18:0), EC 4.1.1.65
   H+ + Phosphatidylserine (dioctadecanoyl, n-C18:0) → CO2 + Phosphatidylethanolamine (dioctadecanoyl, n-C18:0)  (cytosol)
   Genes: BWG_RS21450

73. Acyl-phosphate:glycerol-3-phosphate acyltransferase (C18:1)
   Glycerol 3-phosphate + Octadecanoyl-phosphate (n-C18:1) → 1-octadec-11-enoyl-sn-glycerol 3-phosphate + H+ + Phosphate  (cytosol)
   Genes: BWG_RS15345

74. 1-octadec-7-enoyl-sn-glycerol 3-phosphate O-acyltransferase (n-C18:1), EC 2.3.1.51
   1-octadec-11-enoyl-sn-glycerol 3-phosphate + Cis-octadec-11-enoyl-[acyl-carrier protein] (n-C18:1) → Acyl carrier protein + 1,2-dioctadec-11-enoyl-sn-glycerol 3-phosphate  (cytosol)
   Genes: BWG_RS15120

75. CDP-diacylglycerol synthetase (n-C18:1), EC 2.7.7.41
   CTP + H+ + 1,2-dioctadec-11-enoyl-sn-glycerol 3-phosphate → CDP-1,2-dioctadec-11-enoylglycerol + Diphosphate  (cytosol)
   Genes: cdsA [BWG_RS00885]

76. CDP-Diacylglycerol pyrophostatase (n-C18:1), EC 3.6.1.26
   CDP-1,2-dioctadec-11-enoylglycerol + H2O → CMP + 2 H+ + 1,2-dioctadec-11-enoyl-sn-glycerol 3-phosphate  (cytosol)
   Genes: BWG_RS19820

77. Phosphatidate phosphatase (n-C18:1)
   H2O + 1,2-dioctadec-11-enoyl-sn-glycerol 3-phosphate → 1,2-Diacyl-sn-glycerol (dioctadec-11-enoyl, n-C18:1) + Phosphate  (cytosol)
   Genes: BWG_RS06135

78. Diacylglycerol kinase (n-C18:1)
   1,2-Diacyl-sn-glycerol (dioctadec-11-enoyl, n-C18:1) + ATP → ADP + H+ + 1,2-dioctadec-11-enoyl-sn-glycerol 3-phosphate  (cytosol)
   Genes: BWG_RS20820

79. Phosphatidylserine syntase (n-C18:1), EC 2.7.8.8
   CDP-1,2-dioctadec-11-enoylglycerol + L-Serine → CMP + H+ + Phosphatidylserine (dioctadec-11-enoyl, n-C18:1)  (cytosol)
   Genes: pssA [BWG_RS12940]

80. Phosphatidylserine decarboxylase (n-C18:1), EC 4.1.1.65
   H+ + Phosphatidylserine (dioctadec-11-enoyl, n-C18:1) → CO2 + Phosphatidylethanolamine (dioctadec-11-enoyl, n-C18:1)  (cytosol)
   Genes: BWG_RS21450

81. Cyclopropane fatty acid synthase (Phosphatidylethanolamine, n-C18:0), EC 2.1.1.79
   2 S-Adenosyl-L-methionine + Phosphatidylethanolamine (dioctadec-11-enoyl, n-C18:1) → 2 S-Adenosyl-L-homocysteine + Cyclopropane phosphatidylethanolamine (dioctadec-11,12-cyclo-anoyl, n-C18:0 cyclo) + 2 H+  (cytosol)
   Genes: BWG_RS08155

82. Phosphatidylglycerol synthase (n-C18:1), EC 2.7.8.5
   CDP-1,2-dioctadec-11-enoylglycerol + Glycerol 3-phosphate → CMP + H+ + Phosphatidylglycerophosphate (dioctadec-11-enoyl, n-C18:1)  (cytosol)
   Genes: BWG_RS09470

83. Phosphatidylglycerol phosphate phosphatase (n-C18:1), EC 3.1.3.27
   H2O + Phosphatidylglycerophosphate (dioctadec-11-enoyl, n-C18:1) → Phosphatidylglycerol (dioctadec-11-enoyl, n-C18:1) + Phosphate  (cytosol)
   Genes: BWG_RS06135 or BWG_RS01695

84. Cyclopropane fatty acid synthase (Phosphatidylglycerol, n-C18:0), EC 2.1.1.79
   2 S-Adenosyl-L-methionine + Phosphatidylglycerol (dioctadec-11-enoyl, n-C18:1) → 2 S-Adenosyl-L-homocysteine + Cyclopropane phosphatidylglycerol (dioctadec-11,12-cyclo-anoyl, n-C18:0 cyclo) + 2 H+  (cytosol)
   Genes: BWG_RS08155

85. Lysophospholipase L2 (acyltransferase, 2-acyl-glycerophosphoethanolamine, n-C18:1)
   2-Acyl-sn-glycero-3-phosphoethanolamine (n-C18:1) + Phosphatidylglycerol (dioctadec-11-enoyl, n-C18:1) → Acyl phosphatidylglycerol (n-C18:1) + Sn-Glycero-3-phosphoethanolamine  (cytosol)
   Genes: BWG_RS19340

86. Lysophospholipase L2 (acyltransferase, 2-acyl-glycerophosphoglycerol, n-C18:1)
   2-Acyl-sn-glycero-3-phosphoglycerol (n-C18:1) + Phosphatidylglycerol (dioctadec-11-enoyl, n-C18:1) → Acyl phosphatidylglycerol (n-C18:1) + Glycerophosphoglycerol  (cytosol)
   Genes: BWG_RS19340

87. Glycerol-3-phosphate acyltransferase (C16:1), EC 2.3.1.15
   Glycerol 3-phosphate + Cis-hexadec-9-enoyl-[acyl-carrier protein] (n-C16:1) → 1-hexadec-9-enoyl-sn-glycerol 3-phosphate + Acyl carrier protein  (cytosol)
   Genes: BWG_RS05235 and BWG_RS20815

88. Glycerol-3-phosphate acyltransferase (C12:0), EC 2.3.1.15
   Dodecanoyl-ACP (n-C12:0ACP) + Glycerol 3-phosphate → 1-dodecanoyl-sn-glycerol 3-phosphate + Acyl carrier protein  (cytosol)
   Genes: BWG_RS05235 and BWG_RS20815

89. Glycerol-3-phosphate acyltransferase (C14:0), EC 2.3.1.15
   Glycerol 3-phosphate + Myristoyl-ACP (n-C14:0ACP) → 1-tetradecanoyl-sn-glycerol 3-phosphate + Acyl carrier protein  (cytosol)
   Genes: BWG_RS05235 and BWG_RS20815

90. Glycerol-3-phosphate acyltransferase (C14:1), EC 2.3.1.15
   Glycerol 3-phosphate + Cis-tetradec-7-enoyl-[acyl-carrier protein] (n-C14:1) → 1-tetradec-7-enoyl-sn-glycerol 3-phosphate + Acyl carrier protein  (cytosol)
   Genes: BWG_RS05235 and BWG_RS20815

91. Glycerol-3-phosphate acyltransferase (C16:0), EC 2.3.1.15
   Glycerol 3-phosphate + Palmitoyl-ACP (n-C16:0ACP) → 1-hexadecanoyl-sn-glycerol 3-phosphate + Acyl carrier protein  (cytosol)
   Genes: BWG_RS05235 and BWG_RS20815

92. Glycerol-3-phosphate acyltransferase (C18:0), EC 2.3.1.15
   Glycerol 3-phosphate + Octadecanoyl-ACP (n-C18:0ACP) → 1-octadecanoyl-sn-glycerol 3-phosphate + Acyl carrier protein  (cytosol)
   Genes: BWG_RS05235 and BWG_RS20815

93. Glycerol-3-phosphate acyltransferase (C18:1), EC 2.3.1.15
   Glycerol 3-phosphate + Cis-octadec-11-enoyl-[acyl-carrier protein] (n-C18:1) → 1-octadec-11-enoyl-sn-glycerol 3-phosphate + Acyl carrier protein  (cytosol)
   Genes: BWG_RS05235 and BWG_RS20815

94. Phosphatidylserine syntase (n-C12:0), EC 2.7.8.8
   CDP-1,2-didodecanoylglycerol + L-Serine → CMP + H+ + Phosphatidylserine (didodecanoyl, n-C12:0)  (cytosol)
   Genes: pssA [BWG_RS12940]

95. Phosphatidylserine decarboxylase (n-C12:0), EC 4.1.1.65
   H+ + Phosphatidylserine (didodecanoyl, n-C12:0) → CO2 + Phosphatidylethanolamine (didodecanoyl, n-C12:0)  (cytosol)
   Genes: BWG_RS21450

96. Lysophospholipase L2 (acyltransferase, 2-acyl-glycerophosphoglycerol, n-C14:1)
   2-Acyl-sn-glycero-3-phosphoglycerol (n-C14:1) + Phosphatidylglycerol (ditetradec-7-enoyl, n-C14:1) → Acyl phosphatidylglycerol (n-C14:1) + Glycerophosphoglycerol  (cytosol)
   Genes: BWG_RS19340

97. Phosphatidylserine syntase (n-C14:1)
   CDP-1,2-ditetradec-7-enoylglycerol + L-Serine → CMP + H+ + Phosphatidylserine (ditetradec-7-enoyl, n-C14:1)  (cytosol)
   Genes: pssA [BWG_RS12940]

98. Phosphatidylserine decarboxylase (n-C14:1)
   H+ + Phosphatidylserine (ditetradec-7-enoyl, n-C14:1) → CO2 + Phosphatidylethanolamine (ditetradec-7-enoyl, n-C14:1)  (cytosol)
   Genes: BWG_RS21450

99. Acylphosphatase (C14:1)
   H2O + Tetradecanoyl-phosphate (n-C14:1) → 2 H+ + Phosphate + Tetradecenoate (n-C14:1)  (cytosol)
   Genes: BWG_RS04560

100. 2-acyl-glycerophospho-ethanolamine acyltransferase (n-C14:1)
   2-Acyl-sn-glycero-3-phosphoethanolamine (n-C14:1) + ATP + Tetradecenoate (n-C14:1) → AMP + Phosphatidylethanolamine (ditetradec-7-enoyl, n-C14:1) + Diphosphate  (cytosol)
   Genes: BWG_RS14210

101. 2-acyl-glycerophospho-glycerol acyltransferase (n-C14:1)
   2-Acyl-sn-glycero-3-phosphoglycerol (n-C14:1) + ATP + Tetradecenoate (n-C14:1) → AMP + Phosphatidylglycerol (ditetradec-7-enoyl, n-C14:1) + Diphosphate  (cytosol)
   Genes: BWG_RS14210

102. Acyl-(acyl carrier protein):phosphate acyltransferase (C12:0)
   Dodecanoyl-ACP (n-C12:0ACP) + H+ + Phosphate → Acyl carrier protein + Dodecanoly-phosphate (n-C12:0)  (cytosol)
   Genes: BWG_RS05235 and BWG_RS05215

103. Acylphosphatase (C12:0)
   Dodecanoly-phosphate (n-C12:0) + H2O → Dodecanoate (n-C12:0) + 2 H+ + Phosphate  (cytosol)
   Genes: BWG_RS04560

104. 2-acyl-glycerophospho-ethanolamine acyltransferase (n-C12:0)
   2-Acyl-sn-glycero-3-phosphoethanolamine (n-C12:0) + ATP + Dodecanoate (n-C12:0) → AMP + Phosphatidylethanolamine (didodecanoyl, n-C12:0) + Diphosphate  (cytosol)
   Genes: BWG_RS14210

105. 2-acyl-glycerophospho-glycerol acyltransferase (n-C12:0)
   2-Acyl-sn-glycero-3-phosphoglycerol (n-C12:0) + ATP + Dodecanoate (n-C12:0) → AMP + Phosphatidylglycerol (didodecanoyl, n-C12:0) + Diphosphate  (cytosol)
   Genes: BWG_RS14210

106. Acyl-(acyl carrier protein):phosphate acyltransferase (C14:0)
   H+ + Myristoyl-ACP (n-C14:0ACP) + Phosphate → Acyl carrier protein + Tetradecanoyl-phosphate (n-C14:0)  (cytosol)
   Genes: BWG_RS05235 and BWG_RS05215

107. Acylphosphatase (C14:0)
   H2O + Tetradecanoyl-phosphate (n-C14:0) → 2 H+ + Phosphate + Tetradecanoate (n-C14:0)  (cytosol)
   Genes: BWG_RS04560

108. 2-acyl-glycerophospho-ethanolamine acyltransferase (n-C14:0)
   2-Acyl-sn-glycero-3-phosphoethanolamine (n-C14:0) + ATP + Tetradecanoate (n-C14:0) → AMP + Phosphatidylethanolamine (ditetradecanoyl, n-C14:0) + Diphosphate  (cytosol)
   Genes: BWG_RS14210

109. 2-acyl-glycerophospho-glycerol acyltransferase (n-C14:0)
   2-Acyl-sn-glycero-3-phosphoglycerol (n-C14:0) + ATP + Tetradecanoate (n-C14:0) → AMP + Phosphatidylglycerol (ditetradecanoyl, n-C14:0) + Diphosphate  (cytosol)
   Genes: BWG_RS14210

110. Acyl-(acyl carrier protein):phosphate acyltransferase (C16:0)
   H+ + Palmitoyl-ACP (n-C16:0ACP) + Phosphate → Acyl carrier protein + Hexadecanoyl-phosphate (n-C16:0)  (cytosol)
   Genes: BWG_RS05235 and BWG_RS05215

111. Acylphosphatase (C16:0)
   H2O + Hexadecanoyl-phosphate (n-C16:0) → 2 H+ + Hexadecanoate (n-C16:0) + Phosphate  (cytosol)
   Genes: BWG_RS04560

112. 2-acyl-glycerophospho-ethanolamine acyltransferase (n-C16:0), EC 2.3.1.40
   2-Acyl-sn-glycero-3-phosphoethanolamine (n-C16:0) + ATP + Hexadecanoate (n-C16:0) → AMP + Phosphatidylethanolamine (dihexadecanoyl, n-C16:0) + Diphosphate  (cytosol)
   Genes: BWG_RS14210

113. 2-acyl-glycerophospho-glycerol acyltransferase (n-C16:0)
   2-Acyl-sn-glycero-3-phosphoglycerol (n-C16:0) + ATP + Hexadecanoate (n-C16:0) → AMP + Phosphatidylglycerol (dihexadecanoyl, n-C16:0) + Diphosphate  (cytosol)
   Genes: BWG_RS14210

114. Acyl-(acyl carrier protein):phosphate acyltransferase (C16:1)
   H+ + Cis-hexadec-9-enoyl-[acyl-carrier protein] (n-C16:1) + Phosphate → Acyl carrier protein + Hexadecanoyl-phosphate (n-C16:1)  (cytosol)
   Genes: BWG_RS05235 and BWG_RS05215

115. Acylphosphatase (C16:1)
   H2O + Hexadecanoyl-phosphate (n-C16:1) → 2 H+ + Hexadecenoate (n-C16:1) + Phosphate  (cytosol)
   Genes: BWG_RS04560

116. 2-acyl-glycerophospho-ethanolamine acyltransferase (n-C16:1)
   2-Acyl-sn-glycero-3-phosphoethanolamine (n-C16:1) + ATP + Hexadecenoate (n-C16:1) → AMP + Phosphatidylethanolamine (dihexadec-9enoyl, n-C16:1) + Diphosphate  (cytosol)
   Genes: BWG_RS14210

117. 2-acyl-glycerophospho-glycerol acyltransferase (n-C16:1)
   2-Acyl-sn-glycero-3-phosphoglycerol (n-C16:1) + ATP + Hexadecenoate (n-C16:1) → AMP + Phosphatidylglycerol (dihexadec-9-enoyl, n-C16:1) + Diphosphate  (cytosol)
   Genes: BWG_RS14210

118. Acyl-(acyl carrier protein):phosphate acyltransferase (C18:0)
   H+ + Octadecanoyl-ACP (n-C18:0ACP) + Phosphate → Acyl carrier protein + Octadecanoyl-phosphate (n-C18:0)  (cytosol)
   Genes: BWG_RS05235 and BWG_RS05215

119. Acylphosphatase (C18:0)
   H2O + Octadecanoyl-phosphate (n-C18:0) → 2 H+ + Octadecanoate (n-C18:0) + Phosphate  (cytosol)
   Genes: BWG_RS04560

120. 2-acyl-glycerophospho-ethanolamine acyltransferase (n-C18:0), EC 2.3.1.40
   2-Acyl-sn-glycero-3-phosphoethanolamine (n-C18:0) + ATP + Octadecanoate (n-C18:0) → AMP + Phosphatidylethanolamine (dioctadecanoyl, n-C18:0) + Diphosphate  (cytosol)
   Genes: BWG_RS14210

121. 2-acyl-glycerophospho-glycerol acyltransferase (n-C18:0)
   2-Acyl-sn-glycero-3-phosphoglycerol (n-C18:0) + ATP + Octadecanoate (n-C18:0) → AMP + Phosphatidylglycerol (dioctadecanoyl, n-C18:0) + Diphosphate  (cytosol)
   Genes: BWG_RS14210

122. Acyl-(acyl carrier protein):phosphate acyltransferase (C18:1)
   H+ + Cis-octadec-11-enoyl-[acyl-carrier protein] (n-C18:1) + Phosphate → Acyl carrier protein + Octadecanoyl-phosphate (n-C18:1)  (cytosol)
   Genes: BWG_RS05235 and BWG_RS05215

123. Acylphosphatase (C18:1)
   H2O + Octadecanoyl-phosphate (n-C18:1) → 2 H+ + Octadecenoate (n-C18:1) + Phosphate  (cytosol)
   Genes: BWG_RS04560